# C8x-C8y:*-O1a:C8x+N5x-C8x+N5x
KEGG reaction class RC00589 (atom-type changes at the reaction centre, the different atoms and the matched atoms)

Substrate-product pairs
  Nicotinate / 6-Hydroxynicotinate
  3-Succinoylpyridine / 6-Hydroxy-3-succinoylpyridine

Reactions
  Nicotinate + NADP+ + H2O <=> 6-Hydroxynicotinate + NADPH + H+ (R01720)
  Nicotinate + H2O + 2 Ferricytochrome <=> 6-Hydroxynicotinate + 2 Ferrocytochrome + 2 H+ (R09473)
  3-Succinoylpyridine + H2O + Acceptor <=> 6-Hydroxy-3-succinoylpyridine + Reduced acceptor (R11179)

Pathways
  Nicotinate and nicotinamide metabolism (rn00760)
  Metabolic pathways (rn01100)
  Microbial metabolism in diverse environments (rn01120)

Orthologs
  nicotinate dehydrogenase subunit A [EC:1.17.2.1] (K18029)
  nicotinate dehydrogenase subunit B [EC:1.17.2.1] (K18030)
  3-succinoylpyridine monooxygenase subunit A (K20171)
  3-succinoylpyridine monooxygenase subunit C (K20172)
  nicotinate dehydrogenase FAD-subunit [EC:1.17.1.5] (K20445)
  nicotinate dehydrogenase small FeS subunit [EC:1.17.1.5] (K20446)
  nicotinate dehydrogenase large molybdopterin subunit [EC:1.17.1.5] (K20447)
  nicotinate dehydrogenase medium molybdopterin subunit [EC:1.17.1.5] (K20448)
